Proteoglycan biosynthesis
Organism: Homo sapiens. WikiPathways WP4784.
Classified as: multiple epiphyseal dysplasia 7; trichorhinophalangeal syndrome type I; diastrophic dysplasia; classic metabolic pathway; atelosteogenesis; brachyolmia; achondrogenesis type IB; Desbuquois dysplasia; multiple epiphyseal dysplasia 4; hereditary multiple exostoses

Proteoglycan (PG) synthesis is a complex mechanism that can be divided in four main steps. Core protein synthesis occurs in the rough endoplasmic reticulum (RER). Once PG core protein has been synthesized, it moves from the RER to the Golgi apparatus where the first sugar of glycosaminoalycan (GAG) chain is added on Ser residues. GAG synthesis continues by glycosyltransferases that transfer sugar moieties from UDP-sugars to GAG chains. UDP-sugars are synthesized in the cytoplasm and are translocated in the Golgi apparatus by an antiporter with UMP. Then UDP, the by-product of glycosyltransferase reactions, is hydrolyzed to UMP and phosphate by calcium activated nucleotidase 1 (CANT1). Chondroitin, dermatan and heparan sulfate synthesis starts on a Ser residue of the PG core protein with the formation of a tetrasaccharide linkage region composed of a xylose (Xyl), two galactoses (Gal) and a glucuronic acid (GlcUA). After tetrasaccharide synthesis, GAG chain elongation continues through the binding of specific saccharides defining chondroitin sulfate, dermatan sulfate and heparan sulfate. Specific enzymes are involved in this process and mutations in their gene cause different types of skeletal dysplasia (indicated in red boxes). The third step is GAG sulfation.  Sulfate enters in cells through the SLC26A2 transporter and it is activated to 30-phosphoadenosine 50-phosphosulfate (PAPS) by PAPS synthase (PAPSS) in the cytosol. Through a PAPS transporter (PAPST), PAPS moves to Golgi apparatus where it is used as sulfate donor by sulfotransferases to sulfate GAGs. This reaction also produces phosphoadenosine phosphate (PAP), that is hydrolyzed into AMP and phosphate by a Golgi resident phosphoadenosine phosphate phosphatase (gPAPP). Once synthesized, PGs are secreted in extracellular space.

Sulfation of GAGs is an important step in PG synthesis determining PG properties. Inorganic sulfate enters in cells through a sulfate/chloride antiporter named SLC26A2, but a small amount of sulfate could be derived from sulfur-containing amino acid metabolism. To be used by Golgi sulfotransferases, sulfate is activated to 30-phosphoadenosine 50-phosphosulfate (PAPS), the universal sulfate donor, by PAPS synthase (PAPSS2). The by-product of sulfotransferase reactions, phosphoadenosine phosphate (PAP), is hydrolyzed by a Golgi resident phosphoadenosine phosphate phosphatase (gPAPP) in order to prevent feedback inhibition of these reactions.

Linked with a dotted arrow to the GeneProduct nodes are skeletal dysplasias caused by mutation in the respective gene.

For further details, see Paganini et al.

Interactions:
- CANT1 [golgi apparatus] leads to OMIM:617719 Epiphyseal dysplasia, multiple, 7; OMIM:251450 Desbuquois dysplasia 1 (dashed line)
- UDP [golgi apparatus] is converted to PO4(.2-) [golgi apparatus] (catalysed by CANT1 [golgi apparatus])
- UDP [golgi apparatus] is converted to UMP [golgi apparatus] (catalysed by CANT1 [golgi apparatus])
- Proteoglycan core synthesized in rough endoplasmic reticulum [endoplasmic reticulum] leads to PG core protein
- PG core protein + UDP xylose [golgi apparatus] -- Xylose [golgi apparatus] + UDP [golgi apparatus] (catalysed by (XYLT1, XYLT2); PMID 26582078, 25126564)
- Xylose [golgi apparatus] + UDP galactose [golgi apparatus] -- Galactose [golgi apparatus] + UDP [golgi apparatus] (catalysed by B4GALT7 [golgi apparatus]; PMID 26582078, 25126564)
- Galactose [golgi apparatus] + UDP galactose [golgi apparatus] -- Galactose [golgi apparatus] + UDP [golgi apparatus] (catalysed by B3GALT6 [golgi apparatus]; PMID 26582078, 25126564)
- Galactose [golgi apparatus] + Uridine diphosphate glucuronic acid [golgi apparatus] -- D-glucuronic acid [golgi apparatus] + UDP [golgi apparatus] (catalysed by B3GAT3 [golgi apparatus]; PMID 26582078, 25126564)
- D-glucuronic acid [golgi apparatus] leads to GlcUA-Gal-Gal-Xyl-protein
- GlcUA-Gal-Gal-Xyl-protein -- N-Acetylgalactosamine [golgi apparatus] (catalysed by CSGALNACT1 [golgi apparatus]; PMID 17253960, 18316376, 12716890, 11514575, 11788602, 12446672)
- N-Acetylgalactosamine [golgi apparatus] -- D-glucuronic acid [golgi apparatus] (catalysed by CHSY1 [golgi apparatus])
- D-glucuronic acid [golgi apparatus] -- N-Acetylgalactosamine [golgi apparatus] (catalysed by CHSY1 [golgi apparatus])
- N-Acetylgalactosamine [golgi apparatus] leads to Glycosylated proteoglycan [golgi apparatus]
- Glycosylated proteoglycan [golgi apparatus] leads to Sulfation of proteoglycan [golgi apparatus]
- Sulfation of proteoglycan [golgi apparatus] leads to Newly synthesized proteoglycan [golgi apparatus]
- Newly synthesized proteoglycan [golgi apparatus] leads to Newly synthesized proteoglycan (PMID 26308067, 26327396)
- N-Acetylgalactosamine [golgi apparatus] -- L-Iduronic acid [golgi apparatus] (catalysed by CHSY1 [golgi apparatus])
- L-Iduronic acid [golgi apparatus] -- N-Acetylgalactosamine [golgi apparatus] (catalysed by CHSY1 [golgi apparatus])
- GlcUA-Gal-Gal-Xyl-protein -- N-acetylglucosamines [golgi apparatus] (catalysed by EXTL3 [golgi apparatus]; PMID 25126564)
- N-acetylglucosamines [golgi apparatus] -- D-glucuronic acid [golgi apparatus] (catalysed by (EXT2, EXT1); PMID 25126564)
- D-glucuronic acid [golgi apparatus] -- N-acetylglucosamines [golgi apparatus] (catalysed by (EXT2, EXT1); PMID 25126564)
- N-acetylglucosamines [golgi apparatus] leads to Glycosylated proteoglycan [golgi apparatus]
- CSGALNACT1 [golgi apparatus] leads to OMIM:616615 CSGALNACT1 deficiency (joint dislocations and mild skeletal dysplasia) [golgi apparatus] (dashed line)
- CHSY1 [golgi apparatus] leads to OMIM:605282 Temtamy preaxial brachydactyly syndrome [golgi apparatus] (dashed line)
- B4GALT7 [golgi apparatus] leads to OMIM:130070 Ehlers-Danlos syndrome, spondylodysplastic type, 1 [golgi apparatus] (dashed line)
- B3GAT3 [golgi apparatus] leads to OMIM:245600 Multiple joint dislocations, short stature, and craniofacial dysmorphism with or without congenital heart defects [golgi apparatus] (dashed line)
- B3GALT6 [golgi apparatus] leads to OMIM:271640 Spondyloepimetaphyseal dysplasia with joint laxity, type 1, with or without fractures [golgi apparatus] (dashed line)
- XYLT1 [golgi apparatus] leads to OMIM:615777 Desbuquois dysplasia 2 [golgi apparatus] (dashed line)
- XYLT2 [golgi apparatus] leads to OMIM:605822 Spondyloocular syndrome [golgi apparatus] (dashed line)
- (EXT2, EXT1) leads to OMIM:150230 Trichorhinophalangeal syndrome, type II; OMIM:133700 Exostoses, multiple, type I (dashed line)
- EXTL3 [golgi apparatus] leads to OMIM:617425 Immunoskeletal dysplasia with neurodevelopmental abnormalities [golgi apparatus] (dashed line)
- Sulfur-containing amino acid metabolism leads to Sulfate ion (SO42-)
- Sulfate ion (SO42-) is converted to PAPS (catalysed by PAPSS2)
- PAPS -- PAPS [golgi apparatus] (catalysed by SLC35B3, SLC35B2; PMID 12716889, 16492677)
- PAPS [golgi apparatus] is converted to Phosphoadenosine phosphate [golgi apparatus] (catalysed by CHST14 [golgi apparatus], CHST3 [golgi apparatus])
- Phosphoadenosine phosphate [golgi apparatus] is converted to ADENOSINE MONOPHOSPHATE [golgi apparatus] (catalysed by IMPAD1 (BPNT2) [golgi apparatus]; PMID 18695242)
- PAPSS2 leads to OMIM:612847 Brachyolmia type 4 with mild epiphyseal and metaphyseal changes (dashed line)
- Sulfate ion (SO42-) -- Sulfate ion (SO42-) (catalysed by SLC26A2; PMID 1978318)
- SLC26A2 leads to OMIM:600972 Achondrogenesis, type IB; OMIM:256050 Atelosteogenesis, type II; OMIM:222600 Diastrophic dysplasia; OMIM:226900 Epiphyseal dysplasia, multiple, 4 (dashed line)
- Chloride -- Chloride (catalysed by SLC26A2; PMID 1978318)
- IMPAD1 (BPNT2) [golgi apparatus] leads to OMIM:614078 Chondrodysplasia with joint dislocations, gPAPP Type [golgi apparatus] (dashed line)
- CHST14 [golgi apparatus] leads to OMIM:601776 Ehlers-Danlos syndrome, musculocontractural type, 1 [golgi apparatus] (dashed line)
- CHST3 [golgi apparatus] leads to OMIM:143095 Spondyloepiphyseal dysplasia with congenital joint dislocations [golgi apparatus] (dashed line)

Genes and proteins (18): CSGALNACT1, SLC35B2, B3GALT6, BPNT2, B4GALT7, CHSY1, PAPSS2, EXT2, XYLT1, CHST3, SLC26A2, XYLT2, EXTL3, B3GAT3, CHST14, SLC35B3, EXT1, CANT1

Metabolites: UDP xylose (CHEBI:16082), PAPS (CHEBI:17980), Sulfate ion (SO42-) (CHEBI:16189), Uridine diphosphate glucuronic acid (CHEBI:17200), Xylose (CHEBI:18222), PO4(.2-) (CHEBI:29932), Galactose (CHEBI:28260), UDP (CHEBI:17659), Chloride (CHEBI:17996), UMP (CHEBI:16695), Phosphoadenosine phosphate (CHEBI:17985), ADENOSINE MONOPHOSPHATE (CHEBI:16027), D-glucuronic acid (CHEBI:4178), N-Acetylgalactosamine (CHEBI:28800), UDP galactose (CHEBI:18307), N-acetylglucosamines (CHEBI:59640), L-Iduronic acid (CHEBI:24769)

Diagram labels: Golgi apparatus; Cytoplasm; Extracellular space
References:
- Sato T et al. (2003) Differential roles of two N-acetylgalactosaminyltransferases, CSGalNAcT-1, and a novel enzyme, CSGalNAcT-2. Initiation and elongation in synthesis of chondroitin sulfate. J Biol Chem. PMID 12446672
- Kitagawa H et al. (2001) Molecular cloning and expression of a human chondroitin synthase. J Biol Chem. PMID 11514575
- Prydz K (2015) Determinants of Glycosaminoglycan (GAG)Structure. Biomolecules. PMID 26308067
- Izumikawa T et al. (2007) Involvement of chondroitin sulfate synthase-3 (chondroitin synthase-2) in chondroitin polymerization through its interaction with chondroitin synthase-1 or chondroitin-polymerizing factor. Biochem J. PMID 17253960
- Mizumoto S et al. (2014) Human genetic disorders and knockout mice deficient in glycosaminoglycan. Biomed Res Int. PMID 25126564
- Kamiyama S et al. (2003) Molecular cloning and identification of 3'-phosphoadenosine 5'-phosphosulfate transporter. J Biol Chem. PMID 12716889
- Kitagawa H et al. (2003) Molecular cloning of a chondroitin polymerizing factor that cooperates with chondroitin synthase for chondroitin polymerization. J Biol Chem. PMID 12716890
- Hästbacka J et al. (1990) Diastrophic dysplasia gene maps to the distal long arm of chromosome 5. Proc Natl Acad Sci U S A. PMID 1978318
- Uyama T et al. (2002) Molecular cloning and expression of human chondroitin N-acetylgalactosaminyltransferase: the key enzyme for chain initiation and elongation of chondroitin/dermatan sulfate on the protein linkage region tetrasaccharide shared by heparin/heparan sulfate. J Biol Chem. PMID 11788602
- Izumikawa T et al. (2008) Identification of chondroitin sulfate glucuronyltransferase as chondroitin synthase-3 involved in chondroitin polymerization: chondroitin polymerization is achieved by multiple enzyme complexes consisting of chondroitin synthase family members. J Biol Chem. PMID 18316376
- Vynios DH (2014) Metabolism of cartilage proteoglycans inhealth and disease. Biomed Res Int. PMID 25105124
- Paganini C et al. (2019) Bone and connective tissue disorders caused by defects in glycosaminoglycan biosynthesis: a panoramic view. FEBS J. PMID 31286677
- Mizumoto S et al. (2015) Mutations in Biosynthetic Enzymes for the Protein Linker Region of Chondroitin/Dermatan/Heparan Sulfate Cause Skeletal and Skin Dysplasias. Biomed Res Int. PMID 26582078
- Frederick JP et al. (2008) A role for a lithium-inhibited Golgi nucleotidase in skeletal development and sulfation. Proc Natl Acad Sci U S A. PMID 18695242
- Mihov D et al. (2015) Glycosaminoglycans: Sorting determinants in intracellular protein traffic. Int J Biochem Cell Biol. PMID 26327396
- Kamiyama S et al. (2006) Molecular cloning and characterization of a novel 3'-phosphoadenosine 5'-phosphosulfate transporter, PAPST2. J Biol Chem. PMID 16492677